# Pheniramine H1 Antihistamine Smooth Muscle Relaxation Action Pathway (SMP0174907)

Organism: Homo sapiens
Category: Metabolite Pathway / Drug Action

## Summary
Pheniramine is an antihistamine used to treat allergic rhinitis and pruritus. H1-antihistamines interfere with the agonist action of histamine at the H1 receptor and are administered to attenuate inflammatory process in order to treat conditions such as allergic rhinitis, allergic conjunctivitis, and urticaria. H1-antihistamines act on H1 receptors in T-cells to inhibit the immune response, in blood vessels to constrict dilated blood vessels, and in smooth muscles of lungs and intestines to relax those muscles. H1-antihistamines interfere with the agonist action of histamine at the H1 receptor and are administered to attenuate inflammatory process in order to treat conditions such as allergic rhinitis, allergic conjunctivitis, and urticaria. H1-antihistamines act on H1 receptors in T-cells to inhibit the immune response, in blood vessels to constrict dilated blood vessels, and in smooth muscles of lungs and intestines to relax those muscles. Allergies causes blood vessel dilation which causes swelling (edema) and fluid leakage. Pheniramine also inhibits the H1 histamine receptor on bronchiole smooth muscle myocytes. This normally activates the Gq signalling cascade which activates phospholipase C which catalyzes the production of Inositol 1,4,5-trisphosphate (IP3) and Diacylglycerol (DAG). Because of the inhibition, IP3 doesn't activate the release of calcium from the sarcoplasmic reticulum, and DAG doesn't activate the release of calcium into the cytosol of the endothelial cell. This causes a low concentration of calcium in the cytosol, and it, therefore, cannot bind to calmodulin.Calcium bound calmodulin is required for the activation of myosin light chain kinase. This prevents the phosphorylation of myosin light chain 3, causing an accumulation of myosin light chain 3. This causes muscle relaxation, opening up the bronchioles in the lungs, making breathing easier.

## Proteins
Protein kinase C alpha type (PRKCA, P17252); Myosin light chain kinase, smooth muscle (MYLK, Q15746); Histamine H1 receptor (HRH1, P35367); Voltage-dependent P/Q-type calcium channel subunit alpha-1A (CACNA1A, O00555); Voltage-dependent L-type calcium channel subunit beta-1 (CACNB1, Q02641); Voltage-dependent calcium channel subunit alpha-2/delta-2 (CACNA2D2, Q9NY47); Inositol 1,4,5-trisphosphate receptor type 1 (ITPR1, Q14643); Myosin light chain 3 (MYL3, P08590); Calmodulin-1 (CALM1, P0DP23); Phospholipase; Calmodulin; Kinase

## Genes in the diagram
GNAQ, PLCB1, PPP1CB

## Compounds and other labels in the diagram
Calcium; diacylglycerol; Histamine; Inhibition; Inositol 1,4,5-trisphosphate; Magnesium; Manganese; Pheniramine; Phosphatidylinositol 4,5-bisphosphate; Protein

## References
PMID 29126136, PMID 17139284, PMID 17016423, PMID 26499181, PMID 6385987, PMID 7925473, PMID 12508121, PMID 3417683, PMID 3357795, PMID 2789520, PMID 11118617, PMID 10760467, PMID 9628581, PMID 10198165, PMID 8575746